RhaR regulon
Bacteroides stercoris ATCC 43183, RegPrecise 3

Biological process: Rhamnose utilization
Effector: Rhamnose
Regulator family: AraC
Regulator locus tag: BACSTE_00361
Regulog: RhaR - Bacteroidaceae
Regulator type: Transcription factor
Regulation mode: activator
Size: 6 genes in 1 operons
Method: comparative genomics reconstruction; positions are relative to the first gene's start codon

Regulated operons:
Operon rhaB-rhaA-rhaT-rhaD-rhaO-rhiN
  Site: TCAAATC-(14)-TCAAAAT at -95 (score 7.7)
  rhaB (BACSTE_00367): Rhamnulokinase (EC 2.7.1.5)
  rhaA (BACSTE_00366): L-rhamnose isomerase (EC 5.3.1.14)
  rhaT (BACSTE_00365): L-rhamnose-proton symporter
  rhaD (BACSTE_00364): Rhamnulose-1-phosphate aldolase (EC 4.1.2.19)
  rhaO (BACSTE_00363): Lactaldehyde reductase (EC 1.1.1.77)
  rhiN (BACSTE_00362): Rhamnogalacturonyl hydrolase (EC 3.2.1.172)
